Pathway figure: Siglec-G in sepsis
Paper: The Role of Siglec-G on Immune Cells in Sepsis. William Royster, et al. Front Immunol. 2021;12:621627. PMC7940683, F1
Automatic matches of the figure's words to Homo sapiens gene names (unchecked): TLR4, CD24, SRC, GSK3B, HIF1A, STAT3
Automatic matches of the figure's words to Mus musculus gene names (unchecked): Tlr4, Src, Gsk3b, Hif1a, Stat3

Caption: The role of Siglec-G in sepsis. (A) Damage-associated molecular patterns (DAMPs) are released from damaged cells during sepsis and recognized by TLR4, fueling inflammation. DAMPs also bind to CD24, and this di-molecular complex further binds to Siglec-G through CD24’s sialic acid moiety to form a tri-molecular complex. Siglec-G leads to SHP1 activation which downregulates NF-κB activity and pro-inflammatory cytokine production. In polymicrobial sepsis, bacterial sialidases remove sialic acid residue from CD24, abrogating the CD24-Siglec-G interaction, thus enhancing the inflammatory process. (B) Siglec-G regulates PAMPs-TLR4-mediated signaling during sepsis. Siglec-G inhibits Src activation through the activation of SHP1 via Siglec-G’s ITIM domain. Src inhibits TLR4-induced inflammatory cytokines and increases the expression of IL-10 by activating STAT3. In Siglec-G deficient macrophages due to less recruitment of SHP1, Src is activated at its optimal level possibly through TLR4 pathway. Src then promotes HIF1α degradation through activating GSK3β. HIF1α is critical in inducing LPS-induced inflammatory response. As such, Src-induced degradation of HIF1α results in less pro-inflammatory cytokines production upon LPS stimulation in Siglec-G deficient immune cells. Thus, Siglec-G coordinates TLR4-induced pro- and anti-inflammatory cascades in sepsis.
